# cardiolipin synthase C
KEGG ortholog K06132
Symbol: clsC
EC: 2.7.8.-

Reactions catalysed:
  Phosphatidylglycerol + Phosphatidylethanolamine <=> Cardiolipin + Ethanolamine (R11062)

Pathways:
  Glycerophospholipid metabolism (map00564)
  Metabolic pathways (map01100)

Genes in model organisms:
  Escherichia coli K-12 MG1655: clsC
  Pseudomonas aeruginosa PAO1: PA5310

Cross-references:
  COG: COG1502
  GO: 0008808

References:
  Tan BK et al. Discovery of a cardiolipin synthase utilizing phosphatidylethanolamine and phosphatidylglycerol as substrates. Proc Natl Acad Sci U S A 109:16504-9 (2012) doi:10.1073/pnas.1212797109
